Organism: Escherichia coli K-12 MG1655
Source: RegulonDB 14.5
Location: 3325001-3327664, reverse strand
Promoter sequences: the transcription start is the capital letter

Genes in order:
1. rlmE (b3179): 23S rRNA 2'-O-ribose U2552 methyltransferase
2. ftsH (b3178): ATP-dependent zinc metalloprotease FtsH

Transcription units:
- rlmE, ftsH, from promoter rlmEp1 (sigma70), start -96 from rlmE, sequence ggtgctgtttttgtttagtactcagattcatcgtattttttgcttacgttgggattgaaaAcgggtcattctaccgccatc; ends at a mapped terminator. Strong evidence, PMID 7724592, 8444796, 19656291.
- rlmE, ftsH, from promoter rlmEp2 (sigma32), start -67 from rlmE, sequence atcgtattttttgcttacgttgggattgaaaacgggtcattctaccgccatctcccatatAtcaccaaataggcgcgtaaa; ends at a mapped terminator. Strong evidence, PMID 7724592, 8444796, 19656291.

Operon: rlmE-ftsH
